Molybdopterin biosynthesis in Drosophila melanogaster (Fruit fly)

Class: Cofactor biosynthesis

Member: Molybdenum cofactor biosynthesis protein 1, gene Mocs1, UniProt Q8IQF1, EC 4.1.99.22, 4.6.1.17
  GTP + AH2 + S-adenosyl-L-methionine = (8S)-3',8-cyclo-7,8-dihydroguanosine 5'-triphosphate + 5'-deoxyadenosine + L-methionine + A + H(+) [RHEA:49576]
  (8S)-3',8-cyclo-7,8-dihydroguanosine 5'-triphosphate = cyclic pyranopterin phosphate + diphosphate [RHEA:49580]
  Cofactors: [4Fe-4S] cluster
  Location: [Isoform Mocs1a]: Mitochondrion matrix. [Isoform Mocs1b]: Mitochondrion matrix
Member: Molybdopterin synthase sulfur carrier subunit, gene Mocs2A, UniProt P0C919
  Location: Cytoplasm
  Function: Acts as a sulfur carrier required for molybdopterin biosynthesis. Component of the molybdopterin synthase complex that catalyzes the conversion of precursor Z into molybdopterin by mediating the incorporation of 2 sulfur atoms into precursor Z to generate a dithiolene group. In the complex, serves as sulfur donor by being thiocarboxylated (-COSH) at its C-terminus by MOCS3. After interaction with Mocs2B, the sulfur is then transferred to precursor Z to form molybdopterin (By similarity). Involved during biosynthesis of the molybdenum cofactor (Probable).
  Evidence for the pathway: by sequence model
Member: Molybdopterin synthase catalytic subunit, gene Mocs2B, UniProt Q9VBX2, EC 2.8.1.12
  2 [molybdopterin-synthase sulfur-carrier protein]-C-terminal-Gly-aminoethanethioate + cyclic pyranopterin phosphate + H2O = molybdopterin + 2 [molybdopterin-synthase sulfur-carrier protein]-C-terminal Gly-Gly + 2 H(+) [RHEA:26333]
  Location: Cytoplasm. Nucleus
  Evidence for the pathway: by sequence model
Member: Adenylyltransferase and sulfurtransferase MOCS3, gene Mocs3, UniProt Q9VLJ8, EC 2.7.7.80, 2.8.1.11
  [molybdopterin-synthase sulfur-carrier protein]-C-terminal Gly-Gly + ATP + H(+) = [molybdopterin-synthase sulfur-carrier protein]-C-terminal Gly-Gly-AMP + diphosphate [RHEA:43616]
  [molybdopterin-synthase sulfur-carrier protein]-C-terminal Gly-Gly-AMP + S-sulfanyl-L-cysteinyl-[cysteine desulfurase] + AH2 = [molybdopterin-synthase sulfur-carrier protein]-C-terminal-Gly-aminoethanethioate + L-cysteinyl-[cysteine desulfurase] + A + AMP + 2 H(+) [RHEA:48612]
  Cofactors: Zn(2+)
  Location: Cytoplasm, cytosol
  Function: Plays a central role in 2-thiolation of mcm(5)S(2)U at tRNA wobble positions of cytosolic tRNA(Lys), tRNA(Glu) and tRNA(Gln) (By similarity). Also essential during biosynthesis of the molybdenum cofactor (PubMed:29491838). Acts by mediating the C-terminal thiocarboxylation of sulfur carriers URM1 and MOCS2A (PubMed:26715182). Its N-terminus first activates URM1 and MOCS2A as acyl-adenylates (-COAMP), then the persulfide sulfur on the catalytic cysteine is transferred to URM1 and MOCS2A to form thiocarboxylation (-COSH) of their C-terminus (By similarity). The reaction probably involves hydrogen sulfide that is generated from the persulfide intermediate and that acts as a nucleophile towards URM1 and MOCS2A (By similarity). Subsequently, a transient disulfide bond is formed (PubMed:26715182). Does not use thiosulfate as sulfur donor; NFS1 probably acting as a sulfur donor for thiocarboxylation reactions (By similarity).
  Evidence for the pathway: by sequence model
Member: Molybdenum cofactor synthesis protein cinnamon, gene cin, UniProt P39205, EC 2.7.7.75, 2.10.1.1
  molybdopterin + ATP + H(+) = adenylyl-molybdopterin + diphosphate [RHEA:31331]
  adenylyl-molybdopterin + molybdate = Mo-molybdopterin + AMP + H(+) [RHEA:35047]
  Cofactors: Mg(2+)
  Function: Catalyzes two steps in the biosynthesis of the molybdenum cofactor. In the first step, molybdopterin is adenylated. Subsequently, molybdate is inserted into adenylated molybdopterin and AMP is released.
Member: Molybdenum cofactor sulfurase, gene mal, UniProt Q9VRA2, EC 2.8.1.9
  Mo-molybdopterin + L-cysteine + AH2 = thio-Mo-molybdopterin + L-alanine + A + H2O [RHEA:42636] PMID:6801056
  Cofactors: pyridoxal 5'-phosphate
  Function: Sulfurates the molybdenum cofactor. Sulfation of molybdenum is essential for xanthine dehydrogenase (XDH) and aldehyde oxidase (ADO) enzymes in which molybdenum cofactor is liganded by 1 oxygen and 1 sulfur atom in active form.
  Evidence for the pathway: experimental (PMID:11029694)
